# S15 regulon

Organism: Shewanella halifaxensis HAW-EB4
Source: RegPrecise 3
Regulator type: RNA regulatory element
Size: 1 genes in 1 operons
Method: comparative genomics reconstruction; positions are relative to the first gene's start codon

Regulated operons:
Operon rpsO
  Element: CCCCTTTGGCTGAGT... at -60 (score 100.7)
  rpsO (Shal_3144): SSU ribosomal protein S15p (S13e)

Biological process: Ribosome biogenesis
Regulator family: RF00114
Regulog: S15 - Shewanellaceae
